Candidate Homo sapiens genes, from OCR of the figure and alias matching: CAT, CUL3, KEAP1, TLR4, MYD88, TIRAP, MKKS, RIPK1, TRADD, IL6

Caption: The suggested mechanism relating to the effect of EK100 attenuates inflammatory responses by inhibiting LPS/TLR4 signaling relative MAPK/AP-1 signaling-induced IL-6/JAK/STAT signaling pathway and activating the Nrf2/HO-1 antioxidative signaling pathway in murine macrophage-like RAW 264.7 cells in vitro.
Paper: Ergosta-7,9(11),22-trien-3β-ol Attenuates Inflammatory Responses via Inhibiting MAPK/AP-1 Induced IL-6/JAK/STAT Pathways and Activating Nrf2/HO-1 Signaling in LPS-Stimulated Macrophage-like Cells. Yi-Ping Huang, et al. Antioxidants (Basel). 2021 Sep;10(9):1430. PMC8464970, F7
Pathway figure: Ergosta-7,9(11),22-trien-3Beta-ol Attenuates Inflammatory Responses via Inhibiting MAPK/AP-1 Induced IL-6/JAK/STAT Pathways and Activating Nrf2/HO-1 Signaling in LPS-Stimulated Macrophage-like Cells
